Category: Redox-active center
Organism: Homo sapiens
Source: UniProt keyword, keyword

Members (51):
1. CHCHD4, CRELD1, CRELD2, DLD, DNAJC10, ERO1A, ERO1B, GLRX, GLRX2, GLRX5, GSR, IFI30, MIEN1, MPST, MSRA, P4HB, PDIA2, PDIA3, PDIA4, PDIA5, PDIA6, PRDX1, PRDX2, PRDX3, PRDX4, PRDX5, PRDX6, PRXL2A, RCVRN, SELENOH, SELENOT, SELENOV, SELENOW, TMX1, TMX3, TMX4, TXN, TXN2, TXNDC11, TXNDC12, TXNDC17, TXNDC2, TXNDC5, TXNDC8, TXNL1, TXNRD1, TXNRD2, TXNRD3, UPP2, VKORC1
2. VKORC1L1